De novo biosynthetic pathway for 2′-FL utilizes glycerol as the sole carbon source
Intensification of 2′-Fucosyllactose biosynthesis pathway by using a novel fucosyltransferase from Bacillus cereus
. Kainuo Zhang, et al. Front Bioeng Biotechnol. 2025;13(NA). PMC12075129, F1

The de novo biosynthetic pathway for 2′-FL utilizes glycerol as the sole carbon source. Key gene abbreviations include: manA, encoding mannose-6-phosphate isomerase; manB, encoding phosphomannomutase; manC, encoding mannose-1-phosphate guanyltransferase; gmd, encoding GDP-mannose-4,6-dehydratase; wcaG, encoding NADPH-dependent GDP-L-fucose synthase; RcsA and RcsB, positive transcriptional regulators A and B; lacZ, encoding β-galactosidase; wcaJ, encoding UDP-glucose lipid carrier transferase; wcaI and wcaE, involved in colanic acid biosynthesis; and waaF-ADP-heptose, the LPS heptosyltransferase II
